Target: RNASET2
Organism: Homo sapiens
Identifier: O00584
Protein name: Ribonuclease T2

Regulation collected from pathway and interaction resources:
- FOXP3 (Forkhead box protein P3) regulates transcription of RNASET2 [HTRIdb; PMID 20554955]

Intercellular roles and location: ecm, extracellular, intracellular, ligand, secreted